myxalamid-type polyketide synthase MxaF
KEGG ortholog K15641
Symbol: mxaF

[Pathways]
* Type I polyketide structures (map01052)

[Functional classification]
* KEGG Orthology (KO) > Brite Hierarchies > Protein families: metabolism > Polyketide biosynthesis proteins
* Polyketide biosynthesis proteins > Polyketide synthase (PKS) > PKS-NRPS hybrid > Bacterial type (modular) > Myxalamid hybrid PKS-NRPS

[References]
* Bode HB et al. Mutasynthesis-derived myxalamids and origin of the isobutyryl-CoA starter unit of myxalamid B. Chembiochem 8:2139-44 (2007) doi:10.1002/cbic.200700401
* Silakowski B et al. Novel features in a combined polyketide synthase/non-ribosomal peptide synthetase: the myxalamid biosynthetic gene cluster of the myxobacterium Stigmatella aurantiaca Sga15. Chem Biol 8:59-69 (2001) doi:10.1016/S1074-5521(00)00056-9
